Ortholog: N,N'-diacetylbacillosaminyl-diphospho-undecaprenol alpha-1,3-N-acetylgalactosaminyltransferase
KEGG ortholog K15914
Symbol: pglA
EC: 2.4.1.290

Reactions catalysed
  UDP-N-acetyl-D-galactosamine + N,N'-Diacetyl-alpha-D-bacillosaminyldiphospho-tritrans,heptacis-undecaprenol <=> UDP + N-Acetyl-D-galactosaminyl-alpha-(1->3)-N,N'-diacetyl-alpha-D-bacillosaminyldiphospho-tritrans,heptacis-undecaprenol (R10188)

Functional classification
  KEGG Orthology (KO) > Brite Hierarchies > Protein families: metabolism > Glycosyltransferases
  Enzymes > 2. Transferases > 2.4  Glycosyltransferases > 2.4.1  Hexosyltransferases > 2.4.1.290  N,N'-diacetylbacillosaminyl-diphospho-undecaprenol alpha-1,3-N-acetylgalactosaminyltransferase
  Glycosyltransferases > Polysaccharide > Bacterial polysaccharide (excluding LPS)
  Glycosyltransferase reactions [br08203.html] > N-Acetylgalactosaminyltransferase reactions

Cross-references
  COG: COG0438
  GO: 0102335
  CAZy: GT4

References
  Olivier NB et al. In vitro biosynthesis of UDP-N,N'-diacetylbacillosamine by enzymes of the Campylobacter jejuni general protein glycosylation system. Biochemistry 45:13659-69 (2006) doi:10.1021/bi061456h
  Morrison JP et al. Development of a multicomponent kinetic assay of the early enzymes in the Campylobacter jejuni N-linked glycosylation pathway. Bioorg Med Chem 18:8167-71 (2010) doi:10.1016/j.bmc.2010.10.020
